manganese peroxidase
KEGG ortholog K20205
Symbol: mpn
EC: 1.11.1.13

Functional classification
* KEGG Orthology (KO) > Not Included in Pathway or Brite > Unclassified: metabolism > Enzymes with EC numbers
* Enzymes > 1. Oxidoreductases > 1.11  Acting on a peroxide as acceptor > 1.11.1  Peroxidases > 1.11.1.13  manganese peroxidase

Cross-references
* GO: 0016689

References
* Hilden K et al. The two manganese peroxidases Pr-MnP2 and Pr-MnP3 of Phlebia radiata, a lignin-degrading basidiomycete, are phylogenetically and structurally divergent. Fungal Genet Biol 42:403-19 (2005) doi:10.1016/j.fgb.2005.01.008
* Camarero S et al. Description of a versatile peroxidase involved in the natural degradation of lignin that has both manganese peroxidase and lignin peroxidase substrate interaction sites. J Biol Chem 274:10324-30 (1999) PMID:10187820 [EC:1.11.1.16]
